Pathway: thiamine diphosphate biosynthesis
Organism: Vibrio cholerae serotype O1 (strain ATCC 39541 / Classical Ogawa 395 / O395)

Class: Cofactor biosynthesis

Member: Phosphomethylpyrimidine synthase, gene thiC (VC0395_A2452), UniProt A5F4D2, EC 4.1.99.17
  5-amino-1-(5-phospho-beta-D-ribosyl)imidazole + S-adenosyl-L-methionine = 4-amino-2-methyl-5-(phosphooxymethyl)pyrimidine + CO + 5'-deoxyadenosine + formate + L-methionine + 3 H(+) [RHEA:24840]
  Cofactors: [4Fe-4S] cluster
  Function: Catalyzes the synthesis of the hydroxymethylpyrimidine phosphate (HMP-P) moiety of thiamine from aminoimidazole ribotide (AIR) in a radical S-adenosyl-L-methionine (SAM)-dependent reaction.
  Evidence for the pathway: by sequence model
Member: Thiazole synthase, gene thiG (VC0395_A2449), UniProt A5F4E2, EC 2.8.1.10
  [ThiS sulfur-carrier protein]-C-terminal-Gly-aminoethanethioate + 2-iminoacetate + 1-deoxy-D-xylulose 5-phosphate = [ThiS sulfur-carrier protein]-C-terminal Gly-Gly + 2-[(2R,5Z)-2-carboxy-4-methylthiazol-5(2H)-ylidene]ethyl phosphate + 2 H2O + H(+) [RHEA:26297]
  Location: Cytoplasm
  Evidence for the pathway: by sequence model
